A biosynthetic gene cluster
Organism: Streptomyces citricolor (NCBI taxon 212427)
Biosynthetic class: other
Locus: KY313601.1. Evidence linking the locus to the compound: Heterologous expression; Knock-out studies; Enzymatic assays
Annotation: completeness unknown, quality questionable.

Genes, in cluster order
- AUV64156.1: hypothetical protein
- AUV64157.1: hypothetical protein
- AUV64158.1: hypothetical protein
- AUV64159.1: glyceraldehyde-3-phosphate dehydrogenase
- AUV64160.1: hypothetical protein
- AUV64161.1: aminopeptidase. predicted role: biosynthetic, additional
- comf (AUV64162.1): MFS transporter. predicted role: transport
- comE (AUV64163.1): ComE
- adaA (AUV64164.1): SAICAR synthetase
- comB (AUV64165.1): short-chain dehydrogenase. predicted role: biosynthetic, additional
- comC (AUV64166.1): ComC
- comD (AUV64167.1): phosphatase. predicted role: biosynthetic, additional
- AUV64168.1: glyoxalase domain-containing protein
- AUV64169.1: hypothetical protein
- AUV64170.1: ABC transporter permease
- AUV64171.1: hypothetical protein
- AUV64172.1: putative RuBisCO transcriptional regulator. predicted role: regulatory
- AUV64173.1: chaperone protein HtpG

References: PMID 30217843

This cluster makes coformycin (MIBiG BGC0002436).

Compounds
- coformycin